PTEN and PI3K/Akt signaling pathway
Redox Regulation of PTEN by Peroxiredoxins. Thang Nguyen Huu, et al. Antioxidants (Basel). 2021 Feb;10(2):302. PMC7920247, F1

PTEN and PI3K/Akt signaling pathway. Triggering of PI3K by ligands-activated receptors (RTK, GPCR) leads to PIP3 generation. Akt is then activated through phosphorylation by mTORC2 and PDK1, which triggers the downstream signaling through a series of phosphorylation reactions. Activated Akt promotes translation of glucose transporter 4 (GLUT4) through direct inhibition of AS160 (Akt substrate of 160 kDa), which leads to the increase of glucose uptake. Furthermore, through phosphorylation, Akt inactivates forkhead box protein O (FOXO), tuberous sclerosis complex 1/2 (TSC1/2), and glycogen synthase kinase 3 (GSK3), which increases cell survival, cell growth, and proliferation []. PTEN dephosphorylates PIP3 to PIP2 and reduces PIP3 accumulation. Black arrows (activating), red arrows (blocking).

Text mining of the figure suggests these Homo sapiens genes: EGF, PDK1, PTEN, TSC2, TSC1, RHEB
